Regulon: MetJ regulon
Species: Vibrio fischeri ES114
Database: RegPrecise 3
Biological process: Methionine metabolism; Methionine biosynthesis
Effector: S-adenosylmethionine
Regulator family: MetJ
Regulator locus tag: VF_2268
Regulog: MetJ - Vibrionales
Regulator type: Transcription factor
Regulation mode: repressor
Size: 16 genes in 11 operons
Method: comparative genomics reconstruction; positions are relative to the first gene's start codon

Regulated operons:
Operon metA
  Site: AGAAGTAT-(0)-AGACGTAT at -40 (score 7.2)
  metA (VF_2063): Homoserine O-succinyltransferase (EC 2.3.1.46)
Operon metK
  Sites: AGACGTCT-(0)-AGATGGAA at -100 (score 6.6); AAACGTAT-(0)-AGACTTAT at -68 (score 6.5)
  metK (VF_0439): S-adenosylmethionine synthetase (EC 2.5.1.6)
Operon metB-metL
  Sites: AGACATAT-(0)-AGACGTCT at -272 (score 8.1); AGACGTCT-(0)-AGAAGTGT at -264 (score 7.4); AGAAGTGT-(0)-TGACGTCT at -256 (score 6.6)
  metB (VF_2267): Cystathionine gamma-synthase (EC 2.5.1.48)
  metL (VF_2266): Aspartokinase (EC 2.7.2.4) / Homoserine dehydrogenase (EC 1.1.1.3)
Operon metN-metI-metQ
  Sites: AGACGTCT-(0)-AGACGTAA at -70 (score 7.1); AGACGTAA-(0)-AAATATCT at -62 (score 6.1)
  metN (VF_0686): Methionine ABC transporter ATP-binding protein
  metI (VF_0685): Methionine ABC transporter permease protein
  metQ (VF_0684): Methionine ABC transporter substrate-binding protein
Operon metH
  Site: AGACGTCT-(0)-AGATTTCT at -69 (score 7.8)
  metH (VF_0337): 5-methyltetrahydrofolate--homocysteine methyltransferase (EC 2.1.1.13)
Operon metJ
  Sites: AGACGTCA-(0)-ACACTTCT at -108 (score 6); ACACTTCT-(0)-AGACGTCT at -100 (score 6.9); AGACGTCT-(0)-ATATGTCT at -92 (score 7.7)
  metJ (VF_2268): S-adenosylmethionine-responsive transcriptional repressor MetJ
Operon mtsA-mtsB-mtsC
  Sites: AAACATAT-(0)-AGCCGTCT at -104 (score 6.4); AGCCGTCT-(0)-AGATGTAA at -96 (score 6.6)
  mtsA (VF_1566): Substrate-specific component MtsA of methionine-regulated ECF transporter
  mtsB (VF_1565): Duplicated ATPase component MtsB of energizing module of methionine-regulated ECF transporter
  mtsC (VF_1564): Transmembrane component MtsC of energizing module of methionine-regulated ECF transporter
Operon csd
  Site: GGGCATAT-(0)-GGACGTTT at -43 (score 5.7)
  csd (VF_A0768): Cysteine desulfurase (EC 2.8.1.7)
Operon metR
  Sites: AGCCGTTT-(0)-GGATGGCT at -205 (score 6.6); AGCCGTCT-(0)-AGATGTTT at -84 (score 7.6)
  metR (VF_1722): Homocysteine-responsive transcriptional regulator of methionine metabolism, LysR family
Operon metE
  Sites: AAACATCT-(0)-AGACGGCT at -152 (score 7.1); AGCCATCC-(0)-AAACGGCT at -31 (score 6.1)
  metE (VF_1721): 5-methyltetrahydropteroyltriglutamate--homocysteine methyltransferase (EC 2.1.1.14)
Operon metF
  Site: AGACATAT-(0)-AGACGTCT at -86 (score 7.7)
  metF (VF_2309): 5,10-methylenetetrahydrofolate reductase (EC 1.5.1.20)
